Curated chemical-gene interactions, Comparative Toxicogenomics Database
Organism: Homo sapiens

Interactions in context:
- ADRB1 protein polymorphism affects the susceptibility to [Carvedilol co-treated with the compound] (PMID 16475467)
- [Adrenergic beta-Antagonists co-treated with the compound] results in decreased expression of MMP2 protein (PMID 21697605)
- [Adrenergic beta-Antagonists co-treated with the compound] results in decreased expression of MMP9 protein (PMID 21697605)
- [Adrenergic beta-Antagonists co-treated with the compound] results in decreased expression of NPPB protein (PMID 21697605)

Effects on cell and tissue processes:
- the compound results in decreased regulation of blood pressure, in Blood Vessels (PMID 18843604)

Compound: Angiotensin Receptor Antagonists (MeSH D057911)
